SynGO synapse annotation of Arhgap44
Organism: Mus musculus
Type: Gene Ontology causal activity model
Rationale: Fig.3B/C Rich2 KD (shRNA) decreases transferrin-rhodamine recycling in neurons and COS-7 cells [fluorescent pulse-chase]. Fig.3D Rich2 promotes recycling of GFP-tagged AMPARs to the surface of hipp neurons Fig.4/5 Rich2 activity is needed for spine enlargement induced by chemical LTP and increase of synaptic currents, and increase of surface levels of synaptic AMPARs [fixed tissue] (NMDAR activation) [Rich2 KD, OE Rich2 mutant proteins] 11/12/2017 Pim - Since ARHGAP44 / Rich2 is a regulator of signaling and not a transporting protein itself I have selected the "regulates..." variant of the term.. Experimental description: "Neuronal hippocampal cultures were prepared from embryos of either sex of E-17 Swiss mice and grown in Neurobasal medium supplemented with B27 and 10% fetal bovine serum (FBS)."

Annotated activities:
1. activity of Arhgap44 [PMID 23739967]
   part of: modulation of chemical synaptic transmission (occurs in glutamatergic synapse (part of hippocampal formation)) [PMID 23739967]

Gene products: Arhgap44